1-octadecanoyl-2-(9Z-octadecenoyl)-sn-glycero-3-phospho-L-serine + N-(acetyl)-sphing-4-enine = 1-octadecanoyl-sn-glycero-3-phosphoserine + 1-(9Z-octadecenoyl)-N-(acetyl)-sphing-4-enine
Rhea reaction RHEA:57136

Participants:
- 1-octadecanoyl-2-(9Z-octadecenoyl)-sn-glycero-3-phospho-L-serine [1-stearoyl-2-oleoyl-sn-glycero-3-phosphoserine(1−)]: CHEBI:78260; formula C42H79NO10P, charge -1; SMILES CCCCCCCC/C=C\CCCCCCCC(=O)O[C@H](COC(=O)CCCCCCCCCCCCCCCCC)COP(=O)([O-])OC[C@H]([NH3+])C(=O)[O-]
- N-(acetyl)-sphing-4-enine [N-acetylsphingosine]: CHEBI:46979; formula C20H39NO3, charge 0; SMILES CCCCCCCCCCCCC/C=C/[C@@H](O)[C@H](CO)NC(C)=O
- 1-octadecanoyl-sn-glycero-3-phosphoserine [1-stearoyl-sn-glycero-3-phosphoserine(1−)]: CHEBI:84467; formula C24H47NO9P, charge -1; SMILES CCCCCCCCCCCCCCCCCC(=O)OC[C@@H](O)COP(=O)([O-])OC[C@H]([NH3+])C(=O)[O-]
- 1-(9Z-octadecenoyl)-N-(acetyl)-sphing-4-enine [1-O-oleoyl-N-acetylsphingosine]: CHEBI:76054; formula C38H71NO4, charge 0; SMILES CCCCCCCC/C=C\CCCCCCCC(=O)OC[C@H](NC(C)=O)[C@H](O)/C=C/CCCCCCCCCCCCC
Reaction SMILES (left to right): CCCCCCCC/C=C\CCCCCCCC(=O)O[C@H](COC(=O)CCCCCCCCCCCCCCCCC)COP(=O)([O-])OC[C@H]([NH3+])C(=O)[O-].CCCCCCCCCCCCC/C=C/[C@@H](O)[C@H](CO)NC(C)=O>>CCCCCCCCCCCCCCCCCC(=O)OC[C@@H](O)COP(=O)([O-])OC[C@H]([NH3+])C(=O)[O-].CCCCCCCC/C=C\CCCCCCCC(=O)OC[C@H](NC(C)=O)[C@H](O)/C=C/CCCCCCCCCCCCC
Status: approved, chemically balanced.
Specific form of: a 1,2-diacyl-sn-glycero-3-phospho-L-serine + N-(acetyl)-sphing-4-enine = 1-O-acyl-N-(acetyl)-sphing-4-enine + a 1-acyl-sn-glycero-3-phospho-L-serine (RHEA:78351)

Enzymes curated in Swiss-Prot (5 proteins, 5 organisms):
- Homo sapiens (Human): PLA2G15, Lysosomal phospholipase A and acyltransferase (Q8NCC3; physiological direction left-to-right; experimental; PMID:29724779)
- Bos taurus (Bovine): PLA2G15, Lysosomal phospholipase A and acyltransferase (Q8WMP9; physiological direction left-to-right; by similarity)
- Canis lupus familiaris (Dog) (Canis familiaris): PLA2G15, Lysosomal phospholipase A and acyltransferase (Q6XPZ3; physiological direction left-to-right; by similarity)
- Mus musculus (Mouse): Pla2g15, Lysosomal phospholipase A and acyltransferase (Q8VEB4; physiological direction left-to-right; by similarity)
- Rattus norvegicus (Rat): Pla2g15, Lysosomal phospholipase A and acyltransferase (Q675A5; physiological direction left-to-right; by similarity)

Literature: PMID:29724779
